Nicotine and Pathological Angiogenesis
Nicotine and Pathological Angiogenesis. Jieun Lee, et al. Life Sci. ;91(0):1058-1064. PMC3695741, F2

Figure shows a schematic for mechanisms by which calcium entry may induce cell signaling based on the literature and our hypothesis. We hypothesize that when nicotine or ACh binds to the nAChR, it causes conformational changes. This conformational change induces calcium permeability and recruits phospholipase C (PLC-γ), which acts on its substrate to form inositol triphosphate (IP3) and diacylglycerol (DAG). DAG activates protein kinase C mediated signaling, whereas IP3 acts on its receptor on the endoplasmic reticulum (ER) to release Ca2+ from intracellular stores. This transient release of calcium may activate some kinase cascades, which induce cellular migration, survival and proliferation.

Possible Homo sapiens genes, matched automatically to the figure's text: TRPC1, TRPC5, TRPC4, PDK1, BAD
